Baz1a (MGI:MGI:1309478)
GO-CAM causal activity model. Organism: Mus musculus.

Annotated activities:
- Baz1a acts causally upstream of or within chromatin remodeling [author statement supported by traceable reference: PMID 11980720]
- Baz1a has protein binding; input Smarca5 [physical interaction: PMID 11980720]
Other statements:
- Baz1a (located in nuclear chromosome) [direct assay: PMID 11555636]